oleocanthal
organism not stated, Comparative Toxicogenomics Database, MeSH C503534

Oleocanthal affects the folding of protein modified form:
- APP (PMID 19631677)

Interactions in context:
- [oleocanthal affects the folding of APP protein modified form] affects the reaction [APP protein modified form binds to APP protein modified form] (PMID 19631677)
- oleocanthal inhibits the reaction [[APP protein modified form binds to APP protein modified form] which results in decreased expression of DBN1 protein] (PMID 19631677)
